# NSD1 (nuclear receptor binding SET domain protein 1)

Organism: Homo sapiens
Source: CollecTRI2
Regulator class: transcription cofactor
Content: signed links from curated resources and from text mining of abstracts (ExTRI2); counts in brackets are statements of an increase or a decrease

Activated targets (16):
- BCL2L11 (BCL2 like 11): ExTRI2; PMID 25611383
- WNT10B (Wnt family member 10B): ExTRI2; PMID 31727171, 35698644, 35127520
- IFNLR1 (interferon lambda receptor 1): ExTRI2; PMID 36206767
- HOXA9 (homeobox A9): ExTRI2; PMID 17589499, 24951466
- HIF1A (hypoxia inducible factor 1 subunit alpha): ExTRI2; PMID 36522543, 34099628
- BCL2A1 (BCL2 related protein A1): ExTRI2; PMID 30568173
- MEIS1 (Meis homeobox 1): ExTRI2; PMID 20018718, 17589499
- LCK (LCK proto-oncogene, Src family tyrosine kinase): ExTRI2; PMID 30568173
- OSR2 (odd-skipped related transciption factor 2): ExTRI2; PMID 38012390
- ULK1 (unc-51 like autophagy activating kinase 1): ExTRI2; PMID 37786686
- APC2 (APC regulator of Wnt signaling pathway 2): ExTRI2; PMID 25753423
- GATA1 (GATA binding protein 1): ExTRI2 (2 up, 0 down); PMID 33235911, 32533074
- HOXA10 (homeobox A10): ExTRI2; PMID 17589499, 24951466
- PRB4 (proline rich protein BstNI subfamily 4): ExTRI2, SIGNOR (3 up, 0 down); PMID 29156722
- FGR (FGR proto-oncogene, Src family tyrosine kinase): ExTRI2; PMID 30568173
- HOXA7 (homeobox A7): ExTRI2; PMID 17589499, 24951466

Repressed targets (9):
- ARID3A (AT-rich interaction domain 3A): ExTRI2; PMID 36532012
- CASP1 (caspase 1): ExTRI2; PMID 24058709
- CXCL10 (C-X-C motif chemokine ligand 10): ExTRI2; PMID 37311054
- CXCL9 (C-X-C motif chemokine ligand 9): ExTRI2; PMID 37311054
- GSTM3 (glutathione S-transferase mu 3): ExTRI2 (3 up, 2 down); PMID 25193115
- IGFBP3 (insulin like growth factor binding protein 3): ExTRI2; PMID 15362962
- NKX2-5 (NK2 homeobox 5): ExTRI2; PMID 31104268
- RAP1B (RAP1B, member of RAS oncogene family): ExTRI2; PMID 36532012
- ZNF496 (zinc finger protein 496): ExTRI2 (0 up, 2 down); PMID 20176155, 20538088

Targets with no sign in the literature, given a positive sign by the database's default rules (9):
- BMP4 (bone morphogenetic protein 4): ExTRI2; PMID 20837538
- F12 (coagulation factor XII): ExTRI2; PMID 15390361
- HOXA5 (homeobox A5): ExTRI2; PMID 24951466
- IGF1 (insulin like growth factor 1): ExTRI2; PMID 15362962
- KDM2A (lysine demethylase 2A): ExTRI2; PMID 34905470
- MIR646 (microRNA 646): ExTRI2; PMID 35888078
- PRDM16 (PR/SET domain 16): ExTRI2; PMID 26684393
- SOX9 (SRY-box transcription factor 9): ExTRI2; PMID 34099628
- ZFP36L1 (ZFP36 like 1 zinc finger CCCH-type): ExTRI2; PMID 20837538
